epoxypseudoisoeugenol-2-methylbutanoate biosynthesis (MetaCyc pathway; reactions matched in BKMS-react)

1. S-adenosyl-L-methionine + trans-anol = S-adenosyl-L-homocysteine + trans-anethole
   enzyme: (iso)eugenol O-methyltransferase (EC 2.1.1.146); trans-anol O-methyltransferase (EC 2.1.1.279)
   note: natural substrates
   ids: MetaCyc RXN-9312; BRENDA BR50625
2. 4-coumaryl acetate + NADPH + H+ = t-anol + acetate + NADP+
   enzyme:  (EC 1.1.1); isoeugenol synthase (EC 1.1.1.319)
   note: natural substrates
   ids: MetaCyc RXN-11264; BRENDA BS417858
3. 4-Coumaryl alcohol + Acetyl-CoA <=> Coumaryl acetate + CoA
   enzyme:  (EC 2.3.1); acetyl-CoA-benzylalcohol acetyltransferase (EC 2.3.1.224)
   note: natural substrates
   ids: MetaCyc RXN-12954
4. trans-anethole + dioxygen + NADPH + H+ = pseudoisoeugenol + H2O + NADP+
   enzyme:  (EC 1.14.13)
   note: The exact reaction(s) for this conversion is not known; natural substrates
   ids: MetaCyc RXN-9334
5. 2-methylbutanoate + pseudoisoeugenol = epoxypseudoisoeugenol-2-methylbutanoate
   enzyme: no enzyme assigned
   note: The exact reaction(s) for this conversion is not known.; natural substrates
   ids: MetaCyc RXN-9335
Gene names in square brackets are Swiss-Prot proteins with that EC number.